Relations of Homo sapiens ZMAT1 in Comparative Toxicogenomics Database, through Pathway Commons
This database curates links between chemicals and genes. Its gene-to-gene pairs are inferred by rule, often only because both genes are linked to the same chemical, so the cited papers may not show a direct effect.

ZMAT1 has its expression controlled by NOG [PMID 27188386].
ZMAT1 is affected by CGP 52608 [PMID 28238834]; aflatoxin B1 [PMID 27153756]; aristolochic acid A [PMID 33212167]; benzo[a]pyrene [PMID 27901495]; cyclosporin A [PMID 20106945]; dioxygen [PMID 26516004]; dorsomorphin [PMID 27188386]; methylmercury chloride [PMID 28001369]; paracetamol [PMID 26690555, 33387578]; perfluorohexanesulfonic acid [PMID 25812627]; perfluorononanoic acid [PMID 25812627]; perfluorooctane-1-sulfonic acid [PMID 25812627, 27153767]; perfluorooctanoic acid [PMID 25812627]; silicon dioxide [PMID 25895662]; sunitinib [PMID 31533062]; trichostatin A [PMID 24935251]; valproic acid [PMID 23179753, 24383497, 24935251, 26272509, 27188386, 29154799].
ZMAT1 is in a complex with RORA.